# GutR regulon

Organism: Streptococcus mutans UA159
Source: RegPrecise 3
Regulator type: Transcription factor
Regulation mode: activator
Size: 6 genes in 1 operons
Method: comparative genomics reconstruction; positions are relative to the first gene's start codon

Regulated operons:
- gutF-gutR-gutM-gutC-gutB-gutA. Site: AAAAAAG-(5)-CTTAATT at -80 (score 9). Genes: gutF (SMU.308): Sorbitol-6-phosphate 2-dehydrogenase (EC 1.1.1.140); gutR (SMU.309): Sorbitol utilization transcriptional regulator GutR, BglG family; gutM (SMU.310): Glucitol operon activator protein; gutC (SMU.311): Sorbitol-specific PTS, EIIC component (EC 2.7.1.69); gutB (SMU.312): Sorbitol-specific PTS, EIIB component (EC 2.7.1.69); gutA (SMU.313): Sorbitol-specific PTS, EIIA component (EC 2.7.1.69).

Biological process: Sorbitol utilization
Effector: HPr, phosphocarrier protein; GutB, sorbitol-specific PTS EIIB component
Regulator family: BglG
Regulator locus tag: SMU.309
Regulog: GutR - Streptococcaceae
